Type: antibody, approved drug

Targets:
1. complement C1s [C1S] (antibody, binding, selective; pKd 9.6; human)
2. complement C1s [C1S] (antibody, binding; pKd 9.4; human)

Ligand: sutimlimab